Kinetic measurements of one enzymatic reaction
Equus caballus: alcohol dehydrogenase (EC 1.1.1.1), P00327. Source: Comparison of three classes of human liver alcohol dehydrogenase. Emphasis on different substrate binding pockets (PMID 2226453).
  forward direction; tissue liver; pH 10, 25 °C; Km(16-Hydroxyhexadecanoic acid) 1.8e-05 M, concentration(NAD+) 0.0024 M, kcat/Km(16-Hydroxyhexadecanoic acid) 9.333e+04 M^-1 s^-1, kcat 1.667 s^-1
Homo sapiens: alcohol dehydrogenase (EC 1.1.1.1), ADH1B (P00325). Source: Comparison of three classes of human liver alcohol dehydrogenase. Emphasis on different substrate binding pockets (PMID 2226453).
  forward direction; tissue liver; pH 10, 25 °C; Km(16-Hydroxyhexadecanoic acid) 2.4e-05 M, concentration(NAD+) 0.0024 M, kcat 0.3 s^-1, kcat/Km(16-Hydroxyhexadecanoic acid) 1.25e+04 M^-1 s^-1
Homo sapiens: alcohol dehydrogenase (EC 1.1.1.1), ADH1B (P00325). Source: Kinetic properties of human liver alcohol dehydrogenase: oxidation of alcohols by class I isoenzymes (PMID 6342669).
  forward direction; tissue liver; rate law Michaelis-Menten; pH 10, 25 °C; concentration(NAD+) 0.0024 M, Km(16-Hydroxyhexadecanoic acid) 1.2e-05 M, kcat 0.1667 s^-1, kcat/Km(16-Hydroxyhexadecanoic acid) 1.383e+04 M^-1 s^-1
Homo sapiens: alcohol dehydrogenase (EC 1.1.1.1), ADH1B (P00325), ADH1C (P00326), ADH1C (P00326). Source: Kinetic properties of human liver alcohol dehydrogenase: oxidation of alcohols by class I isoenzymes (PMID 6342669).
  forward direction; tissue liver; rate law Michaelis-Menten; pH 10, 25 °C; Km(16-Hydroxyhexadecanoic acid) 1.3e-05 M, concentration(NAD+) 0.0024 M, kcat/Km(16-Hydroxyhexadecanoic acid) 9.167e+04 M^-1 s^-1, kcat 1.2 s^-1
  forward direction; tissue liver; rate law Michaelis-Menten; pH 10, 25 °C; Km(16-Hydroxyhexadecanoic acid) 7e-06 M, kcat 1.033 s^-1, kcat/Km(16-Hydroxyhexadecanoic acid) 1.5e+05 M^-1 s^-1, concentration(NAD+) 0.0024 M
Homo sapiens: alcohol dehydrogenase (EC 1.1.1.1), ADH1C (P00326). Source: Kinetic properties of human liver alcohol dehydrogenase: oxidation of alcohols by class I isoenzymes (PMID 6342669).
  forward direction; tissue liver; rate law Michaelis-Menten; pH 10, 25 °C; Km(16-Hydroxyhexadecanoic acid) 2.6e-05 M, kcat/Km(16-Hydroxyhexadecanoic acid) 1.333e+05 M^-1 s^-1, concentration(NAD+) 0.0024 M, kcat 3.467 s^-1
Homo sapiens: alcohol dehydrogenase (EC 1.1.1.1), ADH1A (P07327), ADH1B (P00325), ADH1A (P07327). Source: Kinetic properties of human liver alcohol dehydrogenase: oxidation of alcohols by class I isoenzymes (PMID 6342669).
  forward direction; tissue liver; rate law Michaelis-Menten; pH 10, 25 °C; concentration(NAD+) 0.0024 M, kcat 1.667 s^-1, kcat/Km(16-Hydroxyhexadecanoic acid) 1.833e+05 M^-1 s^-1, Km(16-Hydroxyhexadecanoic acid) 9e-06 M
Homo sapiens: alcohol dehydrogenase (EC 1.1.1.1), ADH1A (P07327), ADH1C (P00326), ADH1C (P00326). Source: Kinetic properties of human liver alcohol dehydrogenase: oxidation of alcohols by class I isoenzymes (PMID 6342669).
  forward direction; tissue liver; rate law Michaelis-Menten; pH 10, 25 °C; Km(16-Hydroxyhexadecanoic acid) 1e-05 M, kcat 2 s^-1, concentration(NAD+) 0.0024 M, kcat/Km(16-Hydroxyhexadecanoic acid) 2e+05 M^-1 s^-1
Homo sapiens: alcohol dehydrogenase (EC 1.1.1.1), ADH4 (P08319). Source: Physical and enzymatic properties of a class II alcohol dehydrogenase isozyme of human liver: pi-ADH (PMID 6397223).
  forward direction; tissue liver; pH 10, 25 °C; kcat 6.167 s^-1, kcat/Km(16-Hydroxyhexadecanoic acid) 1e+05 M^-1 s^-1, Km(16-Hydroxyhexadecanoic acid) 6e-05 M, concentration(NAD+) 0.0024 M

Reaction: NAD+ + 16-Hydroxyhexadecanoic acid <-> NADH + H+ + 16-Oxohexadecanoic acid (SABIO-RK)